purine nucleoside transport protein
KEGG ortholog K16323
Symbol: yxjA, nupG

## Functional classification
- KEGG Orthology (KO) > Brite Hierarchies > Protein families: signaling and cellular processes > Transporters
- Transporters > Other transporters > Electrochemical potential-driven transporters

## Genes in model organisms
- Bacillus subtilis subsp. subtilis 168: yxjA

## Cross-references
- COG: COG1972
- GO: 0005415
- TC: 2.A.41.1

## References
- Johansen LE et al. Definition of a second Bacillus subtilis pur regulon comprising the pur and xpt-pbuX operons plus pbuG, nupG (yxjA), and pbuE (ydhL). J Bacteriol 185:5200-9 (2003) PMID:12923093
